Slc25a14 (MGI:MGI:1330823)
GO-CAM causal activity model. Organism: Mus musculus.

Other statements:
- Slc25a14 (located in mitochondrial envelope) [direct assay: PMID 9852133]
- Slc25a14 (located in mitochondrion (part of brain)) [high throughput direct assay: PMID 14651853]
- Slc25a14 (located in mitochondrion (part of liver)) [high throughput direct assay: PMID 14651853]
- Slc25a14 (located in mitochondrion (part of metanephros)) [high throughput direct assay: PMID 14651853]
- Slc25a14 (located in mitochondrion) [high throughput direct assay: PMID 18614015]